Canonical TCR signaling pathway
A New Approach for Quantitative Phosphoproteomic Dissection of Signaling Pathways Applied to T Cell Receptor Activation. Vinh Nguyen, et al. Mol Cell Proteomics. 2009 Nov;8(11):2418-2431. PMC2773711, F1

Canonical TCR signaling pathway. Established signaling cascades in activated T cells with quantitative Zap-70 null/Zap-70 reconstituted SILAC ratio data represented as heatmaps besides individual proteins. Heatmaps represent averages of five replicate experiments. In the heatmap representation, green represents elevated phosphorylation in response to Zap-70 removal, whereas red represents a decrease in phosphorylation in response to Zap-70 removal. Black represents no change. Blanks in the heatmap indicate that a clearly defined SIC peak was not observed for that phosphopeptide in that time point. The utility of this visual representation is validated by the large number of red heatmap bars downstream of Zap-70 in the canonical pathway. Note that the * next to the phosphorylation site signifies that this site has been previously described in the literature.

Candidate Homo sapiens genes, from OCR of the figure and alias matching: FYN, ITK, REL, FOS, JUN, IL2
